iETEC_1333: Transport, Inner Membrane (part 1 of 2)
Organism: Escherichia coli ETEC H10407
332 reactions and 242 genes.

reaction | equation | compartment | EC | gene rule | PMID
12DGR120tipp: 1,2 diacylglycerol transport via flipping (periplasm to cytoplasm, n-C12:0) | 1,2-Diacyl-sn-glycerol (didodecanoyl, n-C12:0) [periplasm] → 1,2-Diacyl-sn-glycerol (didodecanoyl, n-C12:0) [cytosol] | several | - | - | -
12DGR140tipp: 1,2 diacylglycerol transport via flipping (periplasm to cytoplasm, n-C14:0) | 1,2-Diacyl-sn-glycerol (ditetradecanoyl, n-C14:0) [periplasm] → 1,2-Diacyl-sn-glycerol (ditetradecanoyl, n-C14:0) [cytosol] | several | - | - | -
12DGR141tipp: 1,2 diacylglycerol transport via flipping (periplasm to cytoplasm, n-C14:1) | 1,2-Diacyl-sn-glycerol (ditetradec-7-enoyl, n-C14:1) [periplasm] → 1,2-Diacyl-sn-glycerol (ditetradec-7-enoyl, n-C14:1) [cytosol] | several | - | - | -
12DGR160tipp: 1,2 diacylglycerol transport via flipping (periplasm to cytoplasm, n-C16:0) | 1,2-Diacyl-sn-glycerol (dihexadecanoyl, n-C16:0) [periplasm] → 1,2-Diacyl-sn-glycerol (dihexadecanoyl, n-C16:0) [cytosol] | several | - | - | -
12DGR161tipp: 1,2 diacylglycerol transport via flipping (periplasm to cytoplasm, n-C16:1) | 1,2-Diacyl-sn-glycerol (dihexadec-9-enoyl, n-C16:1) [periplasm] → 1,2-Diacyl-sn-glycerol (dihexadec-9-enoyl, n-C16:1) [cytosol] | several | - | - | -
12DGR180tipp: 1,2 diacylglycerol transport via flipping (periplasm to cytoplasm, n-C18:0) | 1,2-Diacyl-sn-glycerol (dioctadecanoyl, n-C18:0) [periplasm] → 1,2-Diacyl-sn-glycerol (dioctadecanoyl, n-C18:0) [cytosol] | several | - | - | -
12DGR181tipp: 1,2 diacylglycerol transport via flipping (periplasm to cytoplasm, n-C18:1) | 1,2-Diacyl-sn-glycerol (dioctadec-11-enoyl, n-C18:1) [periplasm] → 1,2-Diacyl-sn-glycerol (dioctadec-11-enoyl, n-C18:1) [cytosol] | several | - | - | -
12PPDRtpp: (R)-Propane-1,2-diol facilitated transport (periplasm) | (R)-Propane-1,2-diol [periplasm] ⇌ (R)-Propane-1,2-diol [cytosol] | several | - | - | -
12PPDStpp: (S)-Propane-1,2-diol facilitated transport (periplasm) | (S)-Propane-1,2-diol [periplasm] ⇌ (S)-Propane-1,2-diol [cytosol] | several | - | - | -
14GLUCANabcpp: 1,4-alpha-D-glucan transport via ABC system (periplasm) | 1,4-alpha-D-glucan [periplasm] + ATP [cytosol] + H2O [cytosol] → 1,4-alpha-D-glucan [cytosol] + ADP [cytosol] + H+ [cytosol] + Phosphate [cytosol] | several | - | ETEC_4289 and ETEC_4288 and ETEC_4287 and ETEC_4290 | -
23DAPPAt2pp: 2,3-diaminopropionate transport in via proton symport | 2,3-diaminopropionate [periplasm] + H+ [periplasm] → 2,3-diaminopropionate [cytosol] + H+ [cytosol] | several | - | - | -
2AGPA120tipp: 2-Acyl-sn-glycero-3-phosphatidate (n-C12:0) transporter via facilitated diffusion (periplasm) | 2-dodecanoyl-sn-glycerol 3-phosphate [periplasm] → 2-dodecanoyl-sn-glycerol 3-phosphate [cytosol] | several | - | ETEC_3022 | -
2AGPA140tipp: 2-Acyl-sn-glycero-3-phosphatidate (n-C14:0) transporter via facilitated diffusion (periplasm) | 2-tetradecanoyl-sn-glycerol 3-phosphate [periplasm] → 2-tetradecanoyl-sn-glycerol 3-phosphate [cytosol] | several | - | ETEC_3022 | -
2AGPA141tipp: 2-Acyl-sn-glycero-3-phosphatidate (n-C14:1) transporter via facilitated diffusion (periplasm) | 2-tetradec-7-enoyl-sn-glycerol 3-phosphate [periplasm] → 2-tetradec-7-enoyl-sn-glycerol 3-phosphate [cytosol] | several | - | ETEC_3022 | -
2AGPA160tipp: 2-Acyl-sn-glycero-3-phosphatidate (n-C16:0) transporter via facilitated diffusion (periplasm) | 2-hexadecanoyl-sn-glycerol 3-phosphate [periplasm] → 2-hexadecanoyl-sn-glycerol 3-phosphate [cytosol] | several | - | ETEC_3022 | -
2AGPA161tipp: 2-Acyl-sn-glycero-3-phosphatidate (n-C16:1) transporter via facilitated diffusion (periplasm) | 2-hexadec-9-enoyl-sn-glycerol 3-phosphate [periplasm] → 2-hexadec-9-enoyl-sn-glycerol 3-phosphate [cytosol] | several | - | ETEC_3022 | -
2AGPA180tipp: 2-Acyl-sn-glycero-3-phosphatidate (n-C18:0) transporter via facilitated diffusion (periplasm) | 2-octadecanoyl-sn-glycerol 3-phosphate [periplasm] → 2-octadecanoyl-sn-glycerol 3-phosphate [cytosol] | several | - | ETEC_3022 | -
2AGPA181tipp: 2-Acyl-sn-glycero-3-phosphatidate (n-C18:1) transporter via facilitated diffusion (periplasm) | 2-octadec-11-enoyl-sn-glycerol 3-phosphate [periplasm] → 2-octadec-11-enoyl-sn-glycerol 3-phosphate [cytosol] | several | - | ETEC_3022 | -
2AGPE120tipp: 2-Acyl-sn-glycero-3-phosphoethanolamine (n-C12:0) transporter via facilitated diffusion (periplasm) | 2-Acyl-sn-glycero-3-phosphoethanolamine (n-C12:0) [periplasm] → 2-Acyl-sn-glycero-3-phosphoethanolamine (n-C12:0) [cytosol] | several | - | ETEC_3022 | -
2AGPE140tipp: 2-Acyl-sn-glycero-3-phosphoethanolamine (n-C14:0) transporter via facilitated diffusion (periplasm) | 2-Acyl-sn-glycero-3-phosphoethanolamine (n-C14:0) [periplasm] → 2-Acyl-sn-glycero-3-phosphoethanolamine (n-C14:0) [cytosol] | several | - | ETEC_3022 | -
2AGPE141tipp: 2-Acyl-sn-glycero-3-phosphoethanolamine (n-C14:1) transporter via facilitated diffusion (periplasm) | 2-Acyl-sn-glycero-3-phosphoethanolamine (n-C14:1) [periplasm] → 2-Acyl-sn-glycero-3-phosphoethanolamine (n-C14:1) [cytosol] | several | - | ETEC_3022 | -
2AGPE160tipp: 2-Acyl-sn-glycero-3-phosphoethanolamine (n-C16:0) transporter via facilitated diffusion (periplasm) | 2-Acyl-sn-glycero-3-phosphoethanolamine (n-C16:0) [periplasm] → 2-Acyl-sn-glycero-3-phosphoethanolamine (n-C16:0) [cytosol] | several | - | ETEC_3022 | -
2AGPE161tipp: 2-Acyl-sn-glycero-3-phosphoethanolamine (n-C16:1) transporter via facilitated diffusion (periplasm) | 2-Acyl-sn-glycero-3-phosphoethanolamine (n-C16:1) [periplasm] → 2-Acyl-sn-glycero-3-phosphoethanolamine (n-C16:1) [cytosol] | several | - | ETEC_3022 | -
2AGPE180tipp: 2-Acyl-sn-glycero-3-phosphoethanolamine (n-C18:0) transporter via facilitated diffusion (periplasm) | 2-Acyl-sn-glycero-3-phosphoethanolamine (n-C18:0) [periplasm] → 2-Acyl-sn-glycero-3-phosphoethanolamine (n-C18:0) [cytosol] | several | - | ETEC_3022 | -
2AGPE181tipp: 2-Acyl-sn-glycero-3-phosphoethanolamine (n-C18:1) transporter via facilitated diffusion (periplasm) | 2-Acyl-sn-glycero-3-phosphoethanolamine (n-C18:1) [periplasm] → 2-Acyl-sn-glycero-3-phosphoethanolamine (n-C18:1) [cytosol] | several | - | ETEC_3022 | -
2AGPG120tipp: 2-Acyl-sn-glycero-3-phosphoglycerol (n-C12:0) transporter via facilitated diffusion (periplasm) | 2-Acyl-sn-glycero-3-phosphoglycerol (n-C12:0) [periplasm] → 2-Acyl-sn-glycero-3-phosphoglycerol (n-C12:0) [cytosol] | several | - | ETEC_3022 | -
2AGPG140tipp: 2-Acyl-sn-glycero-3-phosphoglycerol (n-C14:0) transporter via facilitated diffusion (periplasm) | 2-Acyl-sn-glycero-3-phosphoglycerol (n-C14:0) [periplasm] → 2-Acyl-sn-glycero-3-phosphoglycerol (n-C14:0) [cytosol] | several | - | ETEC_3022 | -
2AGPG141tipp: 2-Acyl-sn-glycero-3-phosphoglycerol (n-C14:1) transporter via facilitated diffusion (periplasm) | 2-Acyl-sn-glycero-3-phosphoglycerol (n-C14:1) [periplasm] → 2-Acyl-sn-glycero-3-phosphoglycerol (n-C14:1) [cytosol] | several | - | ETEC_3022 | -
2AGPG160tipp: 2-Acyl-sn-glycero-3-phosphoglycerol (n-C16:0) transporter via facilitated diffusion (periplasm) | 2-Acyl-sn-glycero-3-phosphoglycerol (n-C16:0) [periplasm] → 2-Acyl-sn-glycero-3-phosphoglycerol (n-C16:0) [cytosol] | several | - | ETEC_3022 | -
2AGPG161tipp: 2-Acyl-sn-glycero-3-phosphoglycerol (n-C16:1) transporter via facilitated diffusion (periplasm) | 2-Acyl-sn-glycero-3-phosphoglycerol (n-C16:1) [periplasm] → 2-Acyl-sn-glycero-3-phosphoglycerol (n-C16:1) [cytosol] | several | - | ETEC_3022 | -
2AGPG180tipp: 2-Acyl-sn-glycero-3-phosphoglycerol (n-C18:0) transporter via facilitated diffusion (periplasm) | 2-Acyl-sn-glycero-3-phosphoglycerol (n-C18:0) [periplasm] → 2-Acyl-sn-glycero-3-phosphoglycerol (n-C18:0) [cytosol] | several | - | ETEC_3022 | -
2AGPG181tipp: 2-Acyl-sn-glycero-3-phosphoglycerol (n-C18:1) transporter via facilitated diffusion (periplasm) | 2-Acyl-sn-glycero-3-phosphoglycerol (n-C18:1) [periplasm] → 2-Acyl-sn-glycero-3-phosphoglycerol (n-C18:1) [cytosol] | several | - | ETEC_3022 | -
5MTRtpp: 5-Methylthio-D-ribose transport via proton symport (periplasm) | 5-Methylthio-D-ribose [cytosol] + H+ [cytosol] → 5-Methylthio-D-ribose [periplasm] + H+ [periplasm] | several | - | - | -
3HPPtpp: 3-hydroxypropionate transport via proton symport (periplasm) | 3-Hydroxypropanoate [cytosol] + H+ [cytosol] → 3-Hydroxypropanoate [periplasm] + H+ [periplasm] | several | - | - | -
ACACt2pp: Acetoacetate transport via proton symport  (periplasm) | Acetoacetate [periplasm] + H+ [periplasm] ⇌ Acetoacetate [cytosol] + H+ [cytosol] | several | - | ETEC_2357 | -
ACALDtpp: Acetaldehyde reversible transport (periplasm) | Acetaldehyde [periplasm] ⇌ Acetaldehyde [cytosol] | several | - | none (spontaneous) | -
ACGAptspp: N-Acetyl-D-glucosamine transport via PEP:Pyr PTS  (periplasm) | N-Acetyl-D-glucosamine [periplasm] + Phosphoenolpyruvate [cytosol] → N-Acetyl-D-glucosamine 6-phosphate [cytosol] + Pyruvate [cytosol] | several | - | (ETEC_2530 and ETEC_1166 and ETEC_2528 and ETEC_2529) or (ETEC_0696 and ETEC_2528 and ETEC_2529) | -
PYRt2rpp: Pyruvate reversible transport via proton symport (periplasm) | H+ [periplasm] + Pyruvate [periplasm] ⇌ H+ [cytosol] + Pyruvate [cytosol] | several | - | - | -
ADNt2pp_copy1: Adenosine transport in via proton symport (periplasm) | Adenosine [periplasm] + H+ [periplasm] → Adenosine [cytosol] + H+ [cytosol] | several | - | ETEC_3154 or ETEC_2511 | -
ADNt2pp_copy2: Adenosine transport in via proton symport (periplasm) | Adenosine [periplasm] + H+ [periplasm] ⇌ Adenosine [cytosol] + H+ [cytosol] | several | - | ETEC_2518 | -
ACMANAptspp: N-acetyl-D-mannosamine transport via PTS  (periplasm) | N-Acetyl-D-mannosamine [periplasm] + Phosphoenolpyruvate [cytosol] → N-Acetyl-D-mannosamine 6-phosphate [cytosol] + Pyruvate [cytosol] | several | - | ETEC_1849 and ETEC_1850 and ETEC_1851 and ETEC_2528 and ETEC_2529 | -
ACMUMptspp: N-acetylmuramate transport via PEP:Pyr PTS (periplasm) | N-Acetylmuramate [periplasm] + Phosphoenolpyruvate [cytosol] → N-acetylmuramate 6-phosphate [cytosol] + Pyruvate [cytosol] | several | - | ETEC_2530 and ETEC_2542 and ETEC_2528 and ETEC_2529 | -
ACNAMt2pp: N-acetylneuraminate proton symport (periplasm) | N-Acetylneuraminate [periplasm] + H+ [periplasm] → N-Acetylneuraminate [cytosol] + H+ [cytosol] | several | - | ETEC_3485 | -
ADOCBLabcpp: Adenosylcobalamin transport via ABC system (periplasm) | Adenosylcobalamin [periplasm] + ATP [cytosol] + H2O [cytosol] → Adenosylcobalamin [cytosol] + ADP [cytosol] + H+ [cytosol] + Phosphate [cytosol] | several | - | ETEC_1744 and ETEC_1742 and ETEC_0154 | -
ACSERtpp: O-Acetyl-L-serine export via facilitated transport | O-Acetyl-L-serine [cytosol] → O-Acetyl-L-serine [periplasm] | several | - | ETEC_2791 or ETEC_1603 | -
ACt2rpp: Acetate reversible transport via proton symport (periplasm) | Acetate [periplasm] + H+ [periplasm] ⇌ Acetate [cytosol] + H+ [cytosol] | several | - | - | -
ACt4pp: Na+/Acetate symport (periplasm) | Acetate [periplasm] + Sodium [periplasm] → Acetate [cytosol] + Sodium [cytosol] | several | - | ETEC_4377 | -
ADEt2rpp: Adenine transport via proton symport (reversible) (periplasm) | Adenine [periplasm] + H+ [periplasm] ⇌ Adenine [cytosol] + H+ [cytosol] | several | - | ETEC_3895 or ETEC_3958 | -
AKGt2rpp: 2-oxoglutarate reversible transport via symport (periplasm) | 2-Oxoglutarate [periplasm] + H+ [periplasm] ⇌ 2-Oxoglutarate [cytosol] + H+ [cytosol] | several | - | ETEC_2800 | -
ALAALAabcpp: D-alanyl-D-alanine (DalaDala) transport via ABC system (periplasm) | D-Alanyl-D-alanine [periplasm] + ATP [cytosol] + H2O [cytosol] → ADP [cytosol] + D-Alanyl-D-alanine [cytosol] + H+ [cytosol] + Phosphate [cytosol] | several | - | (ddpA and ETEC_1556 and ETEC_1555 and ETEC_1554 and ETEC_1553) or (ETEC_3789 and ETEC_3788 and ETEC_3787 and ETEC_3786 and ETEC_3785) | -
CYSDabcpp: D-cysteine uptake via ABC system (periplasm) | ATP [cytosol] + D-Cysteine [periplasm] + H2O [cytosol] → ADP [cytosol] + D-Cysteine [cytosol] + H+ [cytosol] + Phosphate [cytosol] | several | - | - | -
ALAabcpp: L-alanine transport via ABC system (periplasm) | L-Alanine [periplasm] + ATP [cytosol] + H2O [cytosol] → ADP [cytosol] + L-Alanine [cytosol] + H+ [cytosol] + Phosphate [cytosol] | several | - | ETEC_3700 and ETEC_3701 and ETEC_3703 and ETEC_3706 and ETEC_3702 | -
ALAt2pp_copy2: L-alanine transport in via proton symport (periplasm) | L-Alanine [periplasm] + H+ [periplasm] ⇌ L-Alanine [cytosol] + H+ [cytosol] | several | - | - | -
ALAt2pp_copy1: L-alanine transport in via proton symport (periplasm) | L-Alanine [periplasm] + H+ [periplasm] → L-Alanine [cytosol] + H+ [cytosol] | several | - | ETEC_4561 | -
ALAt4pp: L-alanine transport in via sodium symport (periplasm) | L-Alanine [periplasm] + Sodium [periplasm] → L-Alanine [cytosol] + Sodium [cytosol] | several | - | ETEC_0007 | -
ASPt2_2pp: Aspartate transport via proton symport (2 H) (periplasm) | L-Aspartate [periplasm] + 2 H+ [periplasm] → L-Aspartate [cytosol] + 2 H+ [cytosol] | several | - | ETEC_3774 | -
ASPt2pp_copy2: L-aspartate transport in via proton symport (periplasm) | L-Aspartate [periplasm] + H+ [periplasm] ⇌ L-Aspartate [cytosol] + H+ [cytosol] | several | - | - | -
ASPt2_3pp: L-asparate transport via proton symport (3 H) (periplasm) | L-Aspartate [periplasm] + 3 H+ [periplasm] → L-Aspartate [cytosol] + 3 H+ [cytosol] | several | - | ETEC_4485 or ETEC_4433 | -
ARBTNabcpp: Aerobactin transport via ABC system (periplasm) | Aerobactin [periplasm] + ATP [cytosol] + H2O [cytosol] → ADP [cytosol] + Aerobactin [cytosol] + H+ [cytosol] + Phosphate [cytosol] | several | - | ETEC_0149 and ETEC_0147 and ETEC_0148 | -
ALLTNt2rpp: Allantoin transport in via proton symport (periplasm) | Allantoin [periplasm] + H+ [periplasm] ⇌ Allantoin [cytosol] + H+ [cytosol] | several | - | ETEC_0563 | -
ASPt2pp_copy1: L-aspartate transport in via proton symport (periplasm) | L-Aspartate [periplasm] + H+ [periplasm] → L-Aspartate [cytosol] + H+ [cytosol] | several | - | ETEC_4387 | -
ALLabcpp: D-allose transport via ABC system (periplasm) | D-Allose [periplasm] + ATP [cytosol] + H2O [cytosol] → ADP [cytosol] + D-Allose [cytosol] + H+ [cytosol] + Phosphate [cytosol] | several | - | ETEC_4397 and ETEC_4398 and ETEC_4396 | -
ARBTptspp: Arbutin transport via PEP:Pyr PTS (periplasm) | Arbutin [periplasm] + Phosphoenolpyruvate [cytosol] → Arbutin 6-phosphate [cytosol] + Pyruvate [cytosol] | several | - | (ETEC_4013 and ETEC_2528 and ETEC_2529) or (ETEC_2906 and ETEC_2528 and ETEC_2529) | -
ASCBptspp: L-ascorbate transport via PEP:Pyr PTS (periplasm) | L-Ascorbate [periplasm] + Phosphoenolpyruvate [cytosol] → L-ascorbate-6-phosphate [cytosol] + Pyruvate [cytosol] | several | - | ETEC_2528 and ETEC_2529 and ETEC_4541 and ETEC_4540 and ETEC_4539 | -
ASNabcpp: L-asparagine transport via ABC system (periplasm) | L-Asparagine [periplasm] + ATP [cytosol] + H2O [cytosol] → ADP [cytosol] + L-Asparagine [cytosol] + H+ [cytosol] + Phosphate [cytosol] | several | - | - | -
ASNt2rpp: L-asparagine reversible transport via proton symport (periplasm) | L-Asparagine [periplasm] + H+ [periplasm] ⇌ L-Asparagine [cytosol] + H+ [cytosol] | several | - | ETEC_1524 | -
ASO3t8pp: Arsenite efflux via ATP hydrolysis (periplasm) | Arsenite [cytosol] + ATP [cytosol] + H2O [cytosol] → ADP [cytosol] + Arsenite [periplasm] + H+ [cytosol] + Phosphate [cytosol] | several | 3.6.3.16 | ETEC_3749 | -
ASPabcpp: L-aspartate transport via ABC system (periplasm) | L-Aspartate [periplasm] + ATP [cytosol] + H2O [cytosol] → ADP [cytosol] + L-Aspartate [cytosol] + H+ [cytosol] + Phosphate [cytosol] | several | 3.6.3.21 | ETEC_0684 and ETEC_0683 and ETEC_0682 and ETEC_0681 | -
BALAt2pp: Beta-alanine transport in via proton symport (periplasm) | Beta-Alanine [periplasm] + H+ [periplasm] → Beta-Alanine [cytosol] + H+ [cytosol] | several | - | ETEC_4561 | -
CPGNabcpp: Coprogen transport via ABC system (periplasm) | ATP [cytosol] + Coprogen [periplasm] + H2O [cytosol] → ADP [cytosol] + Coprogen [cytosol] + H+ [cytosol] + Phosphate [cytosol] | several | - | ETEC_0149 and ETEC_0147 and ETEC_0148 | -
CGLYabcpp: L-Cysteinylglycine (Cys-Gly) transport via ABC system (periplasm) | ATP [cytosol] + Cys Gly [periplasm] + H2O [cytosol] → ADP [cytosol] + Cys Gly [cytosol] + H+ [cytosol] + Phosphate [cytosol] | several | - | ETEC_3789 and ETEC_3788 and ETEC_3787 and ETEC_3786 and ETEC_3785 | -
CHLabcpp: Choline transport via ABC system (periplasm) | ATP [cytosol] + Choline [periplasm] + H2O [cytosol] → ADP [cytosol] + Choline [cytosol] + H+ [cytosol] + Phosphate [cytosol] | several | - | ETEC_2264 and ETEC_2265 and ETEC_2266 and ETEC_2267 | -
CHLt2pp: Choline transport via proton symport (periplasm) | Choline [periplasm] + H+ [periplasm] → Choline [cytosol] + H+ [cytosol] | several | - | ETEC_0370 or ETEC_1833 | -
CHTBSptspp: Chitobiose transport via PEP:Pyr PTS (periplasm) | N,N'-diacetylchitobiose [periplasm] + Phosphoenolpyruvate [cytosol] → Diacetylchitobiose-6-phosphate [cytosol] + Pyruvate [cytosol] | several | - | ETEC_2529 | -
CRNabcpp: L-carnitine transport via ABC system (periplasm) | ATP [cytosol] + L-Carnitine [periplasm] + H2O [cytosol] → ADP [cytosol] + L-Carnitine [cytosol] + H+ [cytosol] + Phosphate [cytosol] | several | - | ETEC_2874 and ETEC_2875 and ETEC_2876 | -
CRNt2rpp: L-carnitine outward transport (H+ antiport) | L-Carnitine [periplasm] + H+ [periplasm] ⇌ L-Carnitine [cytosol] + H+ [cytosol] | several | - | ETEC_4419 | -
CRNt7pp: Carnitine/butyrobetaine antiporter (periplasm) | L-Carnitine [periplasm] + Gamma-butyrobetaine [cytosol] → L-Carnitine [cytosol] + Gamma-butyrobetaine [periplasm] | several | - | ETEC_0040 | -
CSNt2pp: Cytosine transport in via proton symport (periplasm) | Cytosine [periplasm] + H+ [periplasm] → Cytosine [cytosol] + H+ [cytosol] | several | - | ETEC_0392 | -
CTBTabcpp: Crotonobetaine transport via ABC system (periplasm) | ATP [cytosol] + Crotonobetaine [periplasm] + H2O [cytosol] → ADP [cytosol] + Crotonobetaine [cytosol] + H+ [cytosol] + Phosphate [cytosol] | several | - | ETEC_2874 and ETEC_2875 and ETEC_2876 | -
CTBTt2rpp: Cronobetaine outward transport (H+ antiport) | Crotonobetaine [periplasm] + H+ [periplasm] ⇌ Crotonobetaine [cytosol] + H+ [cytosol] | several | - | ETEC_4419 | -
BTNt2ipp: Biotin transport via proton symport (periplasm) | Biotin [periplasm] + H+ [periplasm] → Biotin [cytosol] + H+ [cytosol] | several | - | - | -
CO2tpp: CO2 transporter via diffusion (periplasm) | CO2 [periplasm] ⇌ CO2 [cytosol] | several | - | none (spontaneous) | -
CYNTt2pp: Cyanate transport via proton symport (periplasm) | Cyanate [periplasm] + H+ [periplasm] → Cyanate [cytosol] + H+ [cytosol] | several | - | ETEC_0397 | -
BUTSO3abcpp: Butanesulfonate transport via ABC system (periplasm) | ATP [cytosol] + Butanesulfonate [periplasm] + H2O [cytosol] → ADP [cytosol] + Butanesulfonate [cytosol] + H+ [cytosol] + Phosphate [cytosol] | several | - | (ETEC_1004 and ETEC_1001 and ETEC_1002) or (ETEC_0419 and ETEC_0420 and ETEC_0421) | -
DDGLCNt2rpp: 2-dehydro-3-deoxy-D-gluconate transport via proton symport, reversible (periplasm) | 2-Dehydro-3-deoxy-D-gluconate [periplasm] + H+ [periplasm] ⇌ 2-Dehydro-3-deoxy-D-gluconate [cytosol] + H+ [cytosol] | several | - | ETEC_4179 | -
DGSNt2pp: Deoxyguanosine transport in via proton symport (periplasm) | Deoxyguanosine [periplasm] + H+ [periplasm] → Deoxyguanosine [cytosol] + H+ [cytosol] | several | - | ETEC_3154 | -
BUTt2rpp: Butyrate transport via proton symport, reversible (periplasm) | Butyrate (n-C4:0) [periplasm] + H+ [periplasm] ⇌ Butyrate (n-C4:0) [cytosol] + H+ [cytosol] | several | - | ETEC_2357 | -
CYTDt2pp_copy1: Cytidine transport in via proton symport (periplasm) | Cytidine [periplasm] + H+ [periplasm] → Cytidine [cytosol] + H+ [cytosol] | several | - | ETEC_2511 or ETEC_3154 | -
CYTDt2pp_copy2: Cytidine transport in via proton symport (periplasm) | Cytidine [periplasm] + H+ [periplasm] ⇌ Cytidine [cytosol] + H+ [cytosol] | several | - | ETEC_2518 | -
DHAtpp: Dihydroxyacetone transport via facilitated diffusion (periplasm) | Dihydroxyacetone [periplasm] ⇌ Dihydroxyacetone [cytosol] | several | - | - | -
D_LACt2pp: D-lactate transport via proton symport (periplasm) | H+ [periplasm] + D-Lactate [periplasm] ⇌ H+ [cytosol] + D-Lactate [cytosol] | several | - | ETEC_3242 | -
DADNt2pp: Deoxyadenosine transport in via proton symport (periplasm) | Deoxyadenosine [periplasm] + H+ [periplasm] → Deoxyadenosine [cytosol] + H+ [cytosol] | several | - | ETEC_3154 or ETEC_2511 | -
DALAt2pp: D-alanine transport in via proton symport (periplasm) | D-Alanine [periplasm] + H+ [periplasm] → D-Alanine [cytosol] + H+ [cytosol] | several | - | ETEC_4561 | -
DAPabcpp: M-diaminopimelic acid ABC transport (periplasm) | Meso-2,6-Diaminoheptanedioate [periplasm] + ATP [cytosol] + H2O [cytosol] → Meso-2,6-Diaminoheptanedioate [cytosol] + ADP [cytosol] + H+ [cytosol] + Phosphate [cytosol] | several | - | - | -
DINSt2pp: Deoxyinosine transport in via proton symport (periplasm) | Deoxyinosine [periplasm] + H+ [periplasm] → Deoxyinosine [cytosol] + H+ [cytosol] | several | - | ETEC_3154 | -
DCYTt2pp: Deoxycytidine transport in via proton symport (periplasm) | Deoxycytidine [periplasm] + H+ [periplasm] → Deoxycytidine [cytosol] + H+ [cytosol] | several | - | ETEC_2511 or ETEC_3154 | -
DMSOtpp: Dimethyl sulfoxide transport via diffusion (periplasm) | Dimethyl sulfoxide [periplasm] ⇌ Dimethyl sulfoxide [cytosol] | several | - | none (spontaneous) | -
CBIuabcpp: Cobinamide transport via ABC system (uptake, periplasm) | ATP [cytosol] + Cobinamide [periplasm] + H2O [cytosol] → ADP [cytosol] + Cobinamide [cytosol] + H+ [cytosol] + Phosphate [cytosol] | several | 3.6.3.33 | ETEC_1744 and ETEC_1742 and ETEC_0154 | -
CBL1abcpp: Cob(1)alamin transport via ABC system (periplasm) | ATP [cytosol] + Cob(I)alamin [periplasm] + H2O [cytosol] → ADP [cytosol] + Cob(I)alamin [cytosol] + H+ [cytosol] + Phosphate [cytosol] | several | 3.6.3.33 | ETEC_1744 and ETEC_1742 and ETEC_0154 | -
DSERt2pp: D-serine transport in via proton symport (periplasm) | H+ [periplasm] + D-Serine [periplasm] → H+ [cytosol] + D-Serine [cytosol] | several | - | ETEC_4561 | -
DURIt2pp: Deoxyuridine transport in via proton symport (periplasm) | Deoxyuridine [periplasm] + H+ [periplasm] → Deoxyuridine [cytosol] + H+ [cytosol] | several | - | ETEC_3154 or ETEC_2511 | -
ETHAt2pp: Ethanolamine transport in via proton symport | Ethanolamine [periplasm] + H+ [periplasm] → Ethanolamine [cytosol] + H+ [cytosol] | several | - | - | -
ETHSO3abcpp: Ethanesulfonate transport via ABC system (periplasm) | ATP [cytosol] + Ethanesulfonate [periplasm] + H2O [cytosol] → ADP [cytosol] + Ethanesulfonate [cytosol] + H+ [cytosol] + Phosphate [cytosol] | several | - | ETEC_1004 and ETEC_1001 and ETEC_1002 | -
ETOHtrpp: Ethanol reversible transport via diffusion (periplasm) | Ethanol [periplasm] ⇌ Ethanol [cytosol] | several | - | none (spontaneous) | -
F6Pt6_2pp: Fructose-6-phosphate transport via phosphate antiport (periplasm) | D-Fructose 6-phosphate [periplasm] + 2 Phosphate [cytosol] → D-Fructose 6-phosphate [cytosol] + 2 Phosphate [periplasm] | several | - | ETEC_3960 | -
FALDtpp: Formaldehyde transport via diffusion (periplasm) | Formaldehyde [periplasm] ⇌ Formaldehyde [cytosol] | several | - | none (spontaneous) | -
FEENTERtpp: Enterochelin transport (secretion) | Enterochelin [cytosol] + H+ [periplasm] → Enterochelin [periplasm] + H+ [cytosol] | several | - | ETEC_0621 | -
G3PCabcpp: Sn-glycerol-3-phosphocholine transport via ABC system (periplasm) | ATP [cytosol] + Sn-Glycero-3-phosphocholine [periplasm] + H2O [cytosol] → ADP [cytosol] + Sn-Glycero-3-phosphocholine [cytosol] + H+ [cytosol] + Phosphate [cytosol] | several | - | ETEC_3698 and ETEC_3699 and ETEC_3696 and ETEC_3697 | -
G3PEabcpp: Sn-glycerol-3-phosphoethanolamine transport via ABC system (periplasm) | ATP [cytosol] + Sn-Glycero-3-phosphoethanolamine [periplasm] + H2O [cytosol] → ADP [cytosol] + Sn-Glycero-3-phosphoethanolamine [cytosol] + H+ [cytosol] + Phosphate [cytosol] | several | - | ETEC_3698 and ETEC_3699 and ETEC_3696 and ETEC_3697 | -
G3PGabcpp: Sn-glycerol-3-phosphoglycerol transport via ABC system (periplasm) | ATP [cytosol] + Glycerophosphoglycerol [periplasm] + H2O [cytosol] → ADP [cytosol] + Glycerophosphoglycerol [cytosol] + H+ [cytosol] + Phosphate [cytosol] | several | - | ETEC_3698 and ETEC_3699 and ETEC_3696 and ETEC_3697 | -
G3PIabcpp: Sn-glycerol-3-phosphoethanolamine transport via ABC system (periplasm) | ATP [cytosol] + Sn-Glycero-3-phospho-1-inositol [periplasm] + H2O [cytosol] → ADP [cytosol] + Sn-Glycero-3-phospho-1-inositol [cytosol] + H+ [cytosol] + Phosphate [cytosol] | several | - | ETEC_3698 and ETEC_3699 and ETEC_3696 and ETEC_3697 | -
G3PSabcpp: Sn-glycerol-3-phosphoserine transport via ABC system (periplasm) | ATP [cytosol] + Glycerophosphoserine [periplasm] + H2O [cytosol] → ADP [cytosol] + Glycerophosphoserine [cytosol] + H+ [cytosol] + Phosphate [cytosol] | several | - | ETEC_3698 and ETEC_3699 and ETEC_3696 and ETEC_3697 | -
G6Pt6_2pp: Glucose-6-phosphate transport via phosphate antiport (periplasm) | D-Glucose 6-phosphate [periplasm] + 2 Phosphate [cytosol] → D-Glucose 6-phosphate [cytosol] + 2 Phosphate [periplasm] | several | - | ETEC_3960 | -
GALURt2rpp: D-galacturonate transport via proton symport, reversible (periplasm) | D-Galacturonate [periplasm] + H+ [periplasm] ⇌ D-Galacturonate [cytosol] + H+ [cytosol] | several | - | ETEC_3363 | -
GALCTNLt2pp: L-galactonate transport via proton symport (periplasm) | L-Galactonate [periplasm] + H+ [periplasm] → L-Galactonate [cytosol] + H+ [cytosol] | several | - | ETEC_4658 | -
GALCTNt2pp: D-galactonate transport via proton symport (periplasm) | D-Galactonate [periplasm] + H+ [periplasm] → D-Galactonate [cytosol] + H+ [cytosol] | several | - | ETEC_3981 | -
GALCTt2rpp: D-galactarte transport via proton symport, reversible (periplasm) | D-Galactarate [periplasm] + H+ [periplasm] ⇌ D-Galactarate [cytosol] + H+ [cytosol] | several | - | ETEC_2979 or ETEC_3393 | -
GALabcpp: D-galactose transport via ABC system (periplasm) | ATP [cytosol] + D-Galactose [periplasm] + H2O [cytosol] → ADP [cytosol] + D-Galactose [cytosol] + H+ [cytosol] + Phosphate [cytosol] | several | 3.6.3.17 | (ETEC_2284 and ETEC_2285 and ETEC_2283) or (ETEC_4579 and ytfQ and ETEC_4577 and ETEC_4578) | -
GALt2pp: D-galactose transport in via proton symport (periplasm) | D-Galactose [periplasm] + H+ [periplasm] → D-Galactose [cytosol] + H+ [cytosol] | several | - | ETEC_3133 | -
GAM6Pt6_2pp: D-Glucosamine 6-phosphate transport via phosphate antiport (periplasm) | D-Glucosamine 6-phosphate [periplasm] + 2 Phosphate [cytosol] → D-Glucosamine 6-phosphate [cytosol] + 2 Phosphate [periplasm] | several | - | ETEC_3960 | -
GAMptspp: D-glucosamine transport via PEP:Pyr PTS (periplasm) | D-Glucosamine [periplasm] + Phosphoenolpyruvate [cytosol] → D-Glucosamine 6-phosphate [cytosol] + Pyruvate [cytosol] | several | - | ETEC_1849 and ETEC_1850 and ETEC_1851 and ETEC_2528 and ETEC_2529 | -
GLNabcpp: L-glutamine transport via ABC system (periplasm) | ATP [cytosol] + L-Glutamine [periplasm] + H2O [cytosol] → ADP [cytosol] + L-Glutamine [cytosol] + H+ [cytosol] + Phosphate [cytosol] | several | 3.6.3.21 | ETEC_0878 and ETEC_0877 and ETEC_0876 | -
GLUabcpp: L-glutamate transport via ABC system (periplasm) | ATP [cytosol] + L-Glutamate [periplasm] + H2O [cytosol] → ADP [cytosol] + L-Glutamate [cytosol] + H+ [cytosol] + Phosphate [cytosol] | several | 3.6.3.21 | ETEC_0684 and ETEC_0683 and ETEC_0682 and ETEC_0681 | -
GLUABUTt7pp: 4-aminobutyrate/glutamate antiport (periplasm) | 4-Aminobutanoate [cytosol] + L-Glutamate [periplasm] ⇌ 4-Aminobutanoate [periplasm] + L-Glutamate [cytosol] | several | - | ETEC_1562 | -
ABUTt2pp: 4-aminobutyrate transport in via proton symport (periplasm) | 4-Aminobutanoate [periplasm] + H+ [periplasm] → 4-Aminobutanoate [cytosol] + H+ [cytosol] | several | - | ETEC_2860 | -
GLUt2rpp: L-glutamate transport via proton symport, reversible (periplasm) | L-Glutamate [periplasm] + H+ [periplasm] ⇌ L-Glutamate [cytosol] + H+ [cytosol] | several | - | ETEC_4387 | -
GLUt4pp: Na+/glutamate symport (periplasm) | L-Glutamate [periplasm] + Sodium [periplasm] → L-Glutamate [cytosol] + Sodium [cytosol] | several | - | ETEC_3894 | -
GLCNt2rpp: D-gluconate transport via proton symport, reversible (periplasm) | D-Gluconate [periplasm] + H+ [periplasm] ⇌ D-Gluconate [cytosol] + H+ [cytosol] | several | - | ETEC_4633 or ETEC_3684 or ETEC_3665 | -
GLYALDtpp: Glyceraldehyde facilitated diffusion (periplasm) | D-Glyceraldehyde [periplasm] ⇌ D-Glyceraldehyde [cytosol] | several | - | ETEC_4196 | -
GLYBabcpp: Glycine betaine transport via ABC system (periplasm) | ATP [cytosol] + Glycine betaine [periplasm] + H2O [cytosol] → ADP [cytosol] + Glycine betaine [cytosol] + H+ [cytosol] + Phosphate [cytosol] | several | - | ETEC_2264 and ETEC_2265 and ETEC_2266 and ETEC_2267 | -
GLYBt2pp_copy1: Glycine betaine transport via proton symport (periplasm) | Glycine betaine [periplasm] + H+ [periplasm] → Glycine betaine [cytosol] + H+ [cytosol] | several | - | ETEC_1833 or ETEC_4419 | -
GLCRt2rpp: D-glucarate transport via proton symport, reversible (periplasm) | D-Glucarate [periplasm] + H+ [periplasm] ⇌ D-Glucarate [cytosol] + H+ [cytosol] | several | - | ETEC_3393 or ETEC_2979 | -
GLYC2Pabcpp: Sn-Glycerol 2-phosphate transport via ABC system (periplasm) | ATP [cytosol] + Glycerol 2-phosphate [periplasm] + H2O [cytosol] → ADP [cytosol] + Glycerol 2-phosphate [cytosol] + H+ [cytosol] + Phosphate [cytosol] | several | - | ETEC_3698 and ETEC_3699 and ETEC_3696 and ETEC_3697 | -
GLCURt2rpp: D-glucuronate transport via proton symport, reversible (periplasm) | D-Glucuronate [periplasm] + H+ [periplasm] ⇌ D-Glucuronate [cytosol] + H+ [cytosol] | several | - | ETEC_4179 or ETEC_3363 | -
GLYC3Pabcpp: Sn-Glycerol 3-phosphate transport via ABC system (periplasm) | ATP [cytosol] + Glycerol 3-phosphate [periplasm] + H2O [cytosol] → ADP [cytosol] + Glycerol 3-phosphate [cytosol] + H+ [cytosol] + Phosphate [cytosol] | several | 3.6.3.20 | ETEC_3698 and ETEC_3699 and ETEC_3696 and ETEC_3697 | -
GLYC3Pt6pp: Glycerol-3-phosphate : phosphate antiporter (periplasm) | Glycerol 3-phosphate [periplasm] + Phosphate [cytosol] → Glycerol 3-phosphate [cytosol] + Phosphate [periplasm] | several | - | ETEC_2373 | -
GLCabcpp: D-glucose transport via ABC system (periplasm) | ATP [cytosol] + D-Glucose [periplasm] + H2O [cytosol] → ADP [cytosol] + D-Glucose [cytosol] + H+ [cytosol] + Phosphate [cytosol] | several | 3.6.3.17 | ETEC_2284 and ETEC_2285 and ETEC_2283 | -
GLCptspp: D-glucose transport via PEP:Pyr PTS (periplasm) | D-Glucose [periplasm] + Phosphoenolpyruvate [cytosol] → D-Glucose 6-phosphate [cytosol] + Pyruvate [cytosol] | several | - | (ETEC_2530 and ETEC_1655 and ETEC_2528 and ETEC_2529) or (ETEC_2530 and ETEC_1166 and ETEC_2528 and ETEC_2529) or (ETEC_1849 and ETEC_1850 and ETEC_1851 and ETEC_2528 and ETEC_2529) | -
GLCt2pp: D-glucose transport in via proton symport (periplasm) | D-Glucose [periplasm] + H+ [periplasm] → D-Glucose [cytosol] + H+ [cytosol] | several | - | ETEC_3133 | -
GLYCAt2rpp: D-glycerate transport via proton symport, reversible (periplasm) | (R)-Glycerate [periplasm] + H+ [periplasm] ⇌ (R)-Glycerate [cytosol] + H+ [cytosol] | several | - | ETEC_2979 or ETEC_3393 | -
GLYCLTt2rpp: Glycolate transport via proton symport, reversible (periplasm) | Glycolate [periplasm] + H+ [periplasm] ⇌ Glycolate [cytosol] + H+ [cytosol] | several | - | ETEC_3242 | -
GLYCLTt4pp: Glycolate transport via sodium symport (periplasm) | Glycolate [periplasm] + Sodium [periplasm] → Glycolate [cytosol] + Sodium [cytosol] | several | - | ETEC_4377 | -
GLYCtpp: Glycerol transport via channel (periplasm) | Glycerol [cytosol] ⇌ Glycerol [periplasm] | several | - | ETEC_4196 (can also be spontaneous) | -
GLYt2pp_copy1: Glycine transport in via proton symport (periplasm) | Glycine [periplasm] + H+ [periplasm] → Glycine [cytosol] + H+ [cytosol] | several | - | ETEC_4561 or ETEC_1833 | -
GLYt2pp_copy2: Glycine transport in via proton symport (periplasm) | Glycine [periplasm] + H+ [periplasm] ⇌ Glycine [cytosol] + H+ [cytosol] | several | - | - | -
GLYt4pp: Glycine transport in via sodium symport (periplasm) | Glycine [periplasm] + Sodium [periplasm] → Glycine [cytosol] + Sodium [cytosol] | several | - | ETEC_0007 | -
GSNt2pp: Guanosine transport in via proton symport (periplasm) | Guanosine [periplasm] + H+ [periplasm] → Guanosine [cytosol] + H+ [cytosol] | several | - | ETEC_3154 | -
H2tpp: Hydrogen transport diffusion (periplasm) | Hydrogen [periplasm] ⇌ Hydrogen [cytosol] | several | - | none (spontaneous) | -
HCINNMt2rpp: 3-hydroxycinnamic acid transport via proton symport, reversible (periplasm) | 3-hydroxycinnamic acid [periplasm] + H+ [periplasm] ⇌ 3-hydroxycinnamic acid [cytosol] + H+ [cytosol] | several | - | ETEC_0409 | -
GUAt2pp: Guanine transport in via proton symport (periplasm) | Guanine [periplasm] + H+ [periplasm] → Guanine [cytosol] + H+ [cytosol] | several | - | ETEC_3895 | -
GUAtpp: Guanine transport via diffusion (periplasm) | Guanine [periplasm] ⇌ Guanine [cytosol] | several | - | - | -
FRULYSt2pp: Fructoselysine transport via proton symport (periplasm) | Fructoselysine [periplasm] + H+ [periplasm] → Fructoselysine [cytosol] + H+ [cytosol] | several | - | ETEC_3621 | -
HEXt2rpp: Hexanoate transport via proton symport, reversible (periplasm) | H+ [periplasm] + Hexanoate (n-C6:0) [periplasm] ⇌ H+ [cytosol] + Hexanoate (n-C6:0) [cytosol] | several | - | ETEC_2357 | -
H2Otpp: H2O transport via diffusion (periplasm) | H2O [periplasm] ⇌ H2O [cytosol] | several | - | ETEC_0942 (can also be spontaneous) | -
H2St1pp: H2s transport (periplasm) | Hydrogen sulfide [cytosol] → Hydrogen sulfide [periplasm] | several | - | none (spontaneous) | -
FRUURt2rpp: D-fructuronate transport via proton symport, reversible (periplasm) | D-Fructuronate [periplasm] + H+ [periplasm] ⇌ D-Fructuronate [cytosol] + H+ [cytosol] | several | - | ETEC_4633 | -
HISabcpp: L-histidine transport via ABC system (periplasm) | ATP [cytosol] + H2O [cytosol] + L-Histidine [periplasm] → ADP [cytosol] + H+ [cytosol] + L-Histidine [cytosol] + Phosphate [cytosol] | several | 3.6.3.21 | ETEC_2445 and ETEC_2443 and ETEC_2442 and ETEC_2444 | -
HISt2rpp: L-histidine reversible transport via proton symport (periplasm) | H+ [periplasm] + L-Histidine [periplasm] ⇌ H+ [cytosol] + L-Histidine [cytosol] | several | - | ETEC_0108 | -
FRUpts2pp: Fructose transport via PEP:Pyr PTS (f6p generating) (periplasm) | D-Fructose [periplasm] + Phosphoenolpyruvate [cytosol] → D-Fructose 6-phosphate [cytosol] + Pyruvate [cytosol] | several | - | ETEC_1849 and ETEC_1850 and ETEC_1851 and ETEC_2528 and ETEC_2529 | -
FRUptspp: D-fructose transport via PEP:Pyr PTS (periplasm) | D-Fructose [periplasm] + Phosphoenolpyruvate [cytosol] → D-Fructose 1-phosphate [cytosol] + Pyruvate [cytosol] | several | - | ETEC_2302 and fruB and ETEC_2528 and ETEC_2529 | -
HOMt2pp: L-homoserineserine efflux via proton symport | H+ [periplasm] + L-Homoserine [cytosol] → H+ [cytosol] + L-Homoserine [periplasm] | several | - | ETEC_0880 | -
HYXNtpp: Hypoxanthine transport (periplasm) | Hypoxanthine [periplasm] ⇌ Hypoxanthine [cytosol] | several | - | - | -
HPPPNt2rpp: 3-(3-hydroxyphenyl)propionate transport via proton symport, reversible (periplasm) | 3-(3-hydroxy-phenyl)propionate [periplasm] + H+ [periplasm] ⇌ 3-(3-hydroxy-phenyl)propionate [cytosol] + H+ [cytosol] | several | - | ETEC_0409 | -
FUCtpp: L-fucose transport via proton symport (periplasm) | L-Fucose [periplasm] + H+ [periplasm] ⇌ L-Fucose [cytosol] + H+ [cytosol] | several | - | ETEC_2991 | -
FUMt2_2pp: Fumarate transport via proton symport (2 H) (periplasm) | Fumarate [periplasm] + 2 H+ [periplasm] → Fumarate [cytosol] + 2 H+ [cytosol] | several | - | ETEC_3774 | -
ILEabcpp: L-isoleucine transport via ABC system (periplasm) | ATP [cytosol] + H2O [cytosol] + L-Isoleucine [periplasm] → ADP [cytosol] + H+ [cytosol] + L-Isoleucine [cytosol] + Phosphate [cytosol] | several | - | ETEC_3700 and ETEC_3701 and ETEC_3703 and ETEC_3706 and ETEC_3702 | -
ILEt2rpp: L-isoleucine reversible transport via proton symport (periplasm) | H+ [periplasm] + L-Isoleucine [periplasm] ⇌ H+ [cytosol] + L-Isoleucine [cytosol] | several | - | ETEC_0454 | -
FUMt2_3pp: Fumarate transport via proton symport (3 H) (periplasm) | Fumarate [periplasm] + 3 H+ [periplasm] → Fumarate [cytosol] + 3 H+ [cytosol] | several | - | ETEC_4485 or ETEC_4433 or ETEC_0650 | -
INDOLEt2rpp: Indole transport via proton symport, reversible (periplasm) | H+ [periplasm] + Indole [periplasm] ⇌ H+ [cytosol] + Indole [cytosol] | several | - | ETEC_3428 | -
L_LACt2rpp: L-lactate reversible transport via proton symport (periplasm) | H+ [periplasm] + L-Lactate [periplasm] ⇌ H+ [cytosol] + L-Lactate [cytosol] | several | - | ETEC_3242 | -
INSt2pp_copy1: Inosine transport in via proton symport (periplasm) | H+ [periplasm] + Inosine [periplasm] → H+ [cytosol] + Inosine [cytosol] | several | - | ETEC_3154 | -